Caption: Biosynthetic pathway of steviol glycosides
Paper: Advances in the Structures, Pharmacological Activities, and Biosynthesis of Plant Diterpenoids. Leilei Li, et al. J Microbiol Biotechnol. 2024 Aug 28;34(8). PMC11380518, F5
Pathway figure: Biosynthetic pathway of steviol glycosides
